tris(4-chlorophenyl)methane
Danio rerio, Comparative Toxicogenomics Database, MeSH C429043

Tris(4-chlorophenyl)methane results in decreased expression of mRNA:
- ahrra, cry5, cry-dash, cyp1a, cyp1b1, cyp1c1, cyp2j20, cyp2x8, cyp3a65, dct, gsta.1, gsto2, lonrf1, nfe2l2b, per2, rdh5, xpc (PMID 36470842)

Tris(4-chlorophenyl)methane results in increased expression of mRNA:
- btg2, ccn1, dusp1, egr1, egr4, elovl7b, fosab, hsp70.2, hsp70l, junbb, npas4a, ppp1r3c2a (PMID 36470842)
